GLUD1 (Homo sapiens): relations recorded in Comparative Toxicogenomics Database
Pathway Commons computed the links between genes from records about chemicals. Many just mean that two genes share a chemical or a treatment in the cited papers.

GLUD1 controls production of 2-hydroxyglutaric acid [PMID 31857147].
GLUD1 has its expression controlled by TNF [PMID 30547786].
GLUD1 has its state changed by ADIPOQ [PMID 19081562, 27156127]; AKR1C3 [PMID 19010312, 20036328, 27156127]; AQP7 [PMID 11972053, 32406909]; AQP9 [PMID 11972053, 19341753, 32406909]; AS3MT [PMID 28537708, 32406909]; BMP15 [PMID 22366471, 27156127]; BMP2 [PMID 23313114, 27156127]; CGA [PMID 19501113, 20378682, 22451503, 27156127]; CGB3 [PMID 8263139, 18191855, 19368227, 20130263, 22429990, 22461451 and 2 more]; CGB5 [PMID 8263139, 18191855, 19368227, 20130263, 22429990, 22461451 and 2 more]; CGB8 [PMID 8263139, 18191855, 19368227, 20130263, 22429990, 22461451 and 2 more]; COMT [PMID 15288375, 27156127]; CTSL [PMID 23968587, 32406909]; CYP19A1 [PMID 9435150, 16024248, 16030167, 16054388, 16569475, 21259292 and 4 more]; CYP1A1 [PMID 27156127, 31374317]; CYP2C19 [PMID 9714305, 27156127]; ESR1 [PMID 16061840, 27156127]; ESRRA [PMID 20351196, 27156127]; FGF8 [PMID 27156127]; FGF9 [PMID 22798350, 27156127]; FSHB [PMID 8263139, 17028438, 18535249, 19081562, 19501113, 22067323 and 12 more]; GDF9 [PMID 22366471, 27156127]; GSTO1 [PMID 16930657, 32406909]; HSD17B1 [PMID 16054388, 18855374, 27156127]; HSD17B12 [PMID 16166196, 17280614, 17641292, 27156127].
GLUD1 has its state changed by HSD17B2 [PMID 16054388, 27156127]; HSD17B4 [PMID 16054388, 27156127]; HSD17B7 [PMID 16054388, 27156127]; IGF1 [PMID 17656051, 19081562, 21239528, 21315524, 22798350, 23152920 and 2 more]; IGF2 [PMID 24055520, 27156127]; LHB [PMID 8263139, 19394185, 23433069, 27156127]; NAMPT [PMID 23315983, 27156127]; PNP [PMID 12928150, 19248796, 32406909]; PRL [PMID 2943108, 12650681, 27156127]; SLC13A2 [PMID 12826022, 14625697]; SLC13A5 [PMID 14625697, 30054523]; SLCO1B1 [PMID 16479312, 32406909]; SULT1E1 [PMID 27156127]; TGFB1 [PMID 18635743, 27156127]; TNF [PMID 16030167, 27156127].
GLUD1 is affected by (-)-epigallocatechin 3-gallate [PMID 31857147]; 17beta-estradiol [PMID 27156127]; 17beta-hydroxy-5alpha-androstan-3-one [PMID 29581250]; 2,3,7,8-tetrachlorodibenzodioxine [PMID 16054898, 16960034, 18465118, 18796159, 20106945, 21215274 and 4 more]; 4,4'-sulfonyldiphenol [PMID 34186270]; Arsenic Trioxide [PMID 19364129, 25419056]; Bisphenol B [PMID 34186270]; N-acetyl-L-cysteine [PMID 31857147]; O-methyleugenol [PMID 32234424]; Resveratrol [PMID 23557933]; aflatoxin B1 [PMID 20106945, 27153756]; all-trans-retinoic acid [PMID 17098229, 33167477]; arsenite(3-) [PMID 32406909]; atrazine [PMID 22378314]; azathioprine [PMID 22623647]; benzo[a]pyrene [PMID 17292933, 20106945, 21632981, 22316170, 26238291, 32234424 and 1 more]; bisphenol A [PMID 30903817, 31601247, 32145629, 34186270, 37567409]; bisphenol F [PMID 34186270]; cadmium atom [PMID 35301059]; caffeine [PMID 11793227]; calcitriol [PMID 21592394]; capsaicin [PMID 18991268]; citric acid [PMID 14625697]; copper(II) chloride [PMID 17211630]; copper(II) sulfate [PMID 19549813].
GLUD1 is affected by cyclosporin A [PMID 20106945, 21632981, 23830897, 25562108]; cypermethrin [PMID 32573024]; disodium selenite [PMID 18175754]; flucloxacillin; fulvestrant [PMID 31601247]; hexadecanoic acid [PMID 30547786]; ivermectin [PMID 32959892]; lead(0) [PMID 28903495]; methylisothiazolinone [PMID 31629900]; oleic acid [PMID 30547786]; paracetamol [PMID 11793227, 29067470]; propofol [PMID 36207479]; quercetin [PMID 21632981]; sarin [PMID 19522546]; sevoflurane [PMID 36207479]; sodium fluoride [PMID 14625697]; tamoxifen [PMID 17098229]; testosterone [PMID 21592394]; thioacetamide [PMID 11793227]; titanium dioxide [PMID 30910687]; trichostatin A [PMID 24935251]; valproic acid [PMID 25979313, 29154799].
GLUD1 is in a complex with ESR1; G3BP1.